C1b-C1x:O2b+*-*+C1z:C1c-C5x; C1c-C5x:*-*:C1b+C1c+O1a-C1x+C1y+O5x; C5a-C1z:*-C1x:C1b+C1c+O5a-C1b+C1y+O1a
KEGG reaction class RC03415 (atom-type changes at the reaction centre, the different atoms and the matched atoms)

Substrate-product pairs
* Sedoheptulose 7-phosphate / 2-epi-Valiolone

Reactions
* Sedoheptulose 7-phosphate <=> 2-epi-Valiolone + Orthophosphate (R11327)
